MNXR131491: palmitoyl-CoA hydrolase

Reaction: (9E)-octadecenoate (MNXM1364394) + CoA (MNXM727276) = 9-trans-Oleoyl-CoA (MNXM166721) + H2O (WATER)
Not balanced or not checked.
Compounds:
- (9E)-octadecenoate (MNXM1364394; chebi:30825), C18H33O2, charge -1, SMILES CCCCCCCC/C=C/CCCCCCCC(=O)[O-]
- CoA (MNXM727276; chebi:57287), C21H32N7O16P3S, charge -4, SMILES CC(C)(COP(=O)([O-])OP(=O)([O-])OC[C@H]1O[C@@H](N2C=NC3=C2N=CN=C3N)[C@H](O)[C@@H]1OP(=O)([O-])[O-])[C@@H](O)C(=O)NCCC(=O)NCCS
- 9-trans-Oleoyl-CoA (MNXM166721; sabiorkM:27971)
- H2O (WATER; mnx:WATER), H2O, charge 0, SMILES [H]O[H]
EC numbers: 3.1.2.2 (palmitoyl-CoA hydrolase)

The same reaction in each source database:
- SABIO-RK 12757: H2O + 9-trans-Oleoyl-CoA = Coenzyme A + trans-Oleic acid
